# Histone acetyltransferase KAT6A (gene KAT6A, UniProt Q92794, HMDBP11800, locus 8p11); also called MOZ, YBF2/SAS3, SAS2 and TIP60 protein 3, Monocytic leukemia zinc finger protein, Runt-related transcription factor-binding protein 2, Zinc finger protein 220, MYST-3

Organism: Homo sapiens
EC: 2.3.1.48
Specific function: Histone acetyltransferase that acetylates lysine residues in histone H3 and histone H4 (in vitro). Component of the MOZ/MORF complex which has a histone H3 acetyltransferase activity. May act as a transcriptional coactivator for RUNX1 and RUNX2.

## Reactions
Acetyl-CoA+[histone] = Coenzyme A+acetyl-[histone] (experimental data)

## Associated metabolites
Acetyl-CoA; Coenzyme A

## Gene Ontology
Biological process: histone H3 acetylation; somatic stem cell maintenance; nucleosome assembly; myeloid cell differentiation; embryonic hemopoiesis; transcription, DNA-dependent; negative regulation of transcription, DNA-dependent; positive regulation of transcription, DNA-dependent; DNA packaging
Cellular component: MOZ/MORF histone acetyltransferase complex; nucleosome
Molecular function: metal ion binding; zinc ion binding; transcription coactivator activity; DNA binding; histone acetyltransferase activity; transcription factor binding